APOL4: innate immunity interactions
Curated in InnateDB. Organism: Homo sapiens.

APOL4 interacts with EGR1 (physical association; APOL4 dna). chromatin immunoprecipitation assay, prostate cancer cell line, PMID 19032775